ATP11B-CDC50A P4-ATPase complex
Organism: Homo sapiens
Complex Portal accession: CPX-6311
Also called: Class 6 flippase complex; ATP11B-CDC50A flippase complex
Assembly: Heterodimer

A membrane pump which actively translocates, or flips, phospholipids across cell membranes from the exoplasmic to the cytoplasmic leaflet of the lipid bilayer. This generates and maintains membrane lipid asymmetry, a property essential for a wide variety of cellular processes such as vesicle budding and intracellular vesicle trafficking. Transport is accomplished by cyclic changes between two main enzyme conformations, during which the ATP11B ATPase is phosphorylated by ATP at a conserved aspartate residue (Asp-407) and subsequently dephosphorylated. CDC50 proteins are required for transport of P4‐ATPases from the endoplasmic reticulum to their final destinations and may also affect the catalytic cycle of the complex. May preferentially translocate phosphatidylethanolamine and phosphatidylserine.

Properties: ATP-dependent phosphorylation induces a large rotational movement of the actuator domain of the ATPase around the phosphorylation site in the phosphorylation domain. This is accompanied by lateral shifts of the first and second transmembrane helices, thereby allowing phospholipid binding. The phospholipid head group passes through the hydrophilic cleft, while the acyl chain is exposed toward the lipid environment.

Gene Ontology: membrane (GO:0016020); ATP binding (GO:0005524); ATPase activity (GO:0016887); phospholipid-translocating ATPase complex (GO:1990531); early endosome membrane (GO:0031901); flippase activity (GO:0140327)

Components:
CDC50A (Cell cycle control protein 50A, UniProt Q9NV96), 1 copy
ATP11B (Phospholipid-transporting ATPase IF, UniProt Q9Y2G3), 1 copy

EC: 7.6.2.1
Rhea reactions: RHEA:38567
Evidence: physical interaction evidence used in manual assertion (ECO:0000353); intact:EBI-26444292
References: PMID 27458383, PMID 26567335, PMID 20961850, PMID 30509129, PMID 25315773, PMID 31571211, PMID 25947375